glutathione-peroxide redox reactions

Source: MetaCyc pathway diagram

Processes:
1. 2 glutathione + hydrogen peroxide => 2 H2O + GSSG
   catalysed by: GPX-2; GPX-3 (needs or is activated by L-selenocysteine, selenide) (inhibited by Cu2+, Hg2+, Zn2+); BtuE [outer membrane-bounded periplasmic space]; GPX-1 (needs or is activated by Se0)
2. a hydroperoxy-fatty-acyl-[lipid] + 2 glutathione => GSSG + a hydroxy-fatty-acyl-[lipid] + H2O
   catalysed by: glutathione peroxidase 4
3. H+ + NADPH + GSSG => 2 glutathione + NADP+
   catalysed by: glutathione reductase [chloroplast]; glutathione reductase; glutathione reductase [mitochondrion]

Identifier: PWY-4081
